Reaction: ATP:deoxyguanosine 5'-phosphotransferase
KEGG reaction R01967

Equation:
ATP + Deoxyguanosine <=> ADP + dGMP

Compounds:
ATP (C00002, C10H16N5O13P3)
ADP (C00008, C10H15N5O10P2)
Deoxyguanosine (C00330, C10H13N5O4)
dGMP (C00362, C10H14N5O7P)

Substrate-product pairs:
ATP / ADP (RC00002)
Deoxyguanosine / dGMP (RC00017)

Pathways:
Purine metabolism (map00230)
Metabolic pathways (map01100)
Nucleotide metabolism (map01232)

Enzymes:
deoxyguanosine kinase (EC 2.7.1.113)
deoxynucleoside kinase (EC 2.7.1.145)

Orthologs:
deoxycitidine/deoxyadenosine/deoxyguanosine kinase (DCK, K00893): human DCK
deoxyguanosine kinase (DGUOK, K00904): human DGUOK
deoxynucleoside kinase (dnk, K05961)
deoxyguanosine kinase (dgk, K15518)
deoxyguanosine kinase (dgk2, K25641)

Cross-references:
RHEA: 19204
